MIR7114 (Homo sapiens): relations recorded in Comparative Toxicogenomics Database

MIR7114 is affected by chromium(6+) [PMID 35101437]; sodium arsenite [PMID 29207610].